Bcl-2 protein family in apoptosis and hematologic malignancies
Targeting the mitochondrial apoptotic pathway: a preferred approach in hematologic malignancies?. K Brinkmann, et al. Cell Death Dis. 2014 Mar;5(3):e1098. PMC3973243, F1

Bcl-2 protein family in apoptosis and hematologic malignancies. Mitochondria represent a cellular regulatory node in apoptosis induced by death cues (e.g. DNA damage) or by the deprivation of survival signals (e.g. emitted by antigen receptor). The pro-apoptotic activity of mitochondria involves the mitochondrial outer membrane permeabilization (MOMP), which is tightly regulated by anti- and pro-apoptotic Bcl-2 protein family members. This is in turn is controlled by BH3-only proteins that initiate MOMP by either direct binding to the pro-apoptotic Bcl-2 members or by antagonizing their anti-apoptotic counterparts. Upon MOMP cytochrome c is released from the mitochondrial intermembrane space and initiates proteolytic activation of caspases, culminating in apoptotic cell death. Imbalanced expression of Bcl-2-family members has been readily associated with the development of hematologic malignancies such as lymphoma, leukemia or myeloma as summarized. PCL, plasma cell leukemia. Astrisks indicate the association of the Bcl-2 protein family members (gain- or loss-of-function) in chemosusceptibility (green) and/or malignant transformation of lymphoid malignancies (red or blue)

Automatic matches of the figure's words to Mus musculus gene names (unchecked): Bcl2, Bad, hl
